Organism: Bacillus subtilis 168
Source: DBTBS 4.1

Genes; Synonyms; Direction; Genome position; function, COG ID and conserved groups, where given
gerPA; yisH; -; 1150206..1150427
gerPB; yisG; -; 1149958..1150200; gerPB-BAC
gerPC; yisF; -; 1149318..1149935; gerPC-BAC
gerPD; yisE; -; 1149145..1149321
gerPE; yisD; -; 1148744..1149145
gerPF; yisC; -; 1148494..1148721; gerPF-BAC-1 gerPF-BAC-2
Operon evidence: Genome analysis
Reference:
Comments:
Binding factor
Regulation; Location; Absolute position; Binding seq.(cis-element); Experimental evidence
GerE; Negative; ND; ND; ND
Behravan J, et al. (2000): DB RG Eichenberger P, et al. (2004): DB AR
SigK; Promoter; ND; 1150506..1150544; TTTCTCTCACACATATGTGCGTTTGTCATAAGCTATCGT
Behravan J, et al. (2000): OV RG Eichenberger P, et al. (2004): HM
Terminator sequence; Absolute position; Position from stop codon; Free energy [kcal/mol]
Downstream of
GGAAACGGATAAAAGCAGCCGCTCTGCAAAGAGAGGGCTGCTTTTTAGTCATTTTT >>>>>>>>>>> <<<<<<<<<<<<
gerPF

Regulated operon: gerPABCDEF
